Ferricytochrome b5 (cpd11795) in ModelSEED biochemistry

KEGG C00996; BiGG ficytb5

Formed in:
- O2 + 2 H+ + CMP-N-acetylneuraminate + 2 Ferrocytochrome b5 <=> H2O + CMP-NeuNGc + 2 Ferricytochrome b5 (rxn05930, EC 1.14.18.2)
- O2 + 2 H+ + Neu5Ac + 2 Ferrocytochrome b5 <=> H2O + NeuNGc + 2 Ferricytochrome b5 (rxn06047, EC 1.14.18.2)
- O2 + 2 H+ + strcoa + 2 Ferrocytochrome b5 <=> H2O + Oleoyl-CoA + 2 Ferricytochrome b5 (rxn06134, EC 1.14.19.1)
- O2 + 2 H+ + strcoa + 2 Ferrocytochrome b5 <=> 2 H2O + Oleoyl-CoA + 2 Ferricytochrome b5 (rxn14024, EC 1.14.19.1)
- O2 + 2 H+ + 2 Ferrocytochrome b5 + N-Acetyl-alpha-neuraminate <=> H2O + NeuNGc + 2 Ferricytochrome b5 (rxn15252, EC 1.14.18.2)
- O2 + 2 H+ + 2 Ferrocytochrome b5 + N-Acetyl-beta-neuraminate <=> H2O + NeuNGc + 2 Ferricytochrome b5 (rxn15253, EC 1.14.18.2)
- Ferricytochrome b5 [inside] <=> Ferricytochrome b5 [outside] (rxn33371)
Consumed in:
- NADH + H+ + 2 Ferricytochrome b5 <=> NAD + 2 Ferrocytochrome b5 (rxn05772, EC 1.6.2.2)
- L-Ascorbate + Ferricytochrome b5 <=> Ascorbate radical + Ferrocytochrome b5 (rxn06324, EC 1.10.2.1)
- NADPH + 2 Ferricytochrome b5 <=> NADP + 2 Ferrocytochrome b5 (rxn12180, EC 1.6.2.4)
- Ferricytochrome b5 <=> Ferrocytochrome b5 (rxn34344)